Candidate Homo sapiens genes, from OCR of the figure and alias matching: KRAS, MTOR, RALB, RALA

Caption: The cell regulation of KRAS protein. When these receptors are activated, guanine nucleotide exchange factors (GEFs) promote GDP-GTP exchange on Ras, switching it to an active state. It is inactivated when GTP is hydrolyzed to GDP, a process sped up by GTPase-activating proteins (GAPs). Ras mutations are commonly selected in cancer because Ras activates multiple effector pathways that promote oncogenic transformation. These include the MAPK cascade (RAF–MEK—ERK), PI3K/AKT/mTOR, and Ral guanine nucleotide exchange factors pathway [31,34,35,36,37,38]. Abbreviations: KRAS—Kirsten rat sarcoma viral oncogene; RTK—receptor tyrosine kinase; GAPs—GTPase-activating proteins; GEFs—guanine nucleotide exchange factors; GDP—guanosine diphosphate; GTP—guanosine triphosphate; RAF—rapid fibrosarcoma; ERK—extracellular signal-regulated kinase
Paper: Treatment of KRAS-Mutated Pancreatic Cancer: New Hope for the Patients?. Kamila Krupa, et al. Cancers (Basel). 2025 Aug;17(15). PMC12346701, F1
Pathway figure: Cell regulation of KRAS protein
